A drug

Properties
Formula: C9H10O4
Exact mass: 182.0579
Mol weight: 182.17

Efficacy
Antispasmodic, Cathechol-O-methyltransferase (COMT) inhibitor

Targets
COMT

Pathways of the targets
Steroid hormone biosynthesis (hsa00140)
Tyrosine metabolism (hsa00350)
Dopaminergic synapse (hsa04728)

Class
Neuropsychiatric agent
DG01497  Catechol O-methyltransferase inhibitor

The drug described above: Flopropione (JP19/INN)
KEGG drug D01259
Also called: Ephtanon (TN)

Classification
Therapeutic category of drugs in Japan > 1  Agents affecting nervous system and sensory organs > 12  Agents affecting peripheral nervous system > 124  Antispasmodics > 1249  Others
Drug groups > Neuropsychiatric agent > DG01497  Catechol O-methyltransferase inhibitor
Target-based classification of drugs > Enzymes > Transferases (EC2) > Methyltransferases > COMT
Drugs listed in the Japanese Pharmacopoeia > Chemicals

Comment
Therapeutic category: 1249
Product: D01259<JP>

Cross-references
CAS: 2295-58-1
PubChem: 7848322
ChEBI: 31614
LigandBox: D01259
J-GLOBAL: J3.704D
